EC 3.5.1.112: 2'-N-acetylparomamine deacetylase

Class: Hydrolases (EC 3.-.-.-) > Acting on carbon-nitrogen bonds, other than peptide bonds (EC 3.5.-.-) > In linear amides (EC 3.5.1.-)
Reaction catalysed:
- 2'-N-acetylparomamine + H2O = paromamine + acetate
Rhea reactions: 2'-N-acetylparomamine + H2O = paromamine + acetate (RHEA:34031)
Comments:
- Involved in the biosynthetic pathways of several clinically important aminocyclitol antibiotics, including kanamycin, butirosin, neomycin and ribostamycin.
- The enzyme from the bacterium Streptomyces fradiae can also accept 2'''-acetyl-6'''-hydroxyneomycin C as substrate, cf. EC 3.5.1.113.
Cofactors recorded on its proteins: Zn(2+) (2)
Pathways recorded on its proteins:
- Antibiotic biosynthesis; butirosin biosynthesis (1)
- Antibiotic biosynthesis; neomycin biosynthesis (1)

Swiss-Prot proteins (2 in 2 organisms):
- Niallia circulans (Bacillus circulans): btrD (Q4H4F3)
- Streptomyces fradiae (Streptomyces roseoflavus): neoL (Q53U10)
